A drug

## Properties
* Formula: C21H26N2O7
* Exact mass: 418.1740
* Mol weight: 418.44

## Efficacy
* Antihypertensive, Vasodilator, Calcium channel blocker

## Targets
* CACNA1-L

## Pathways of the targets
* Calcium signaling pathway (hsa04020)
* Cardiac muscle contraction (hsa04260)
* Adrenergic signaling in cardiomyocytes (hsa04261)
* Vascular smooth muscle contraction (hsa04270)

## Metabolism
* Enzyme: CYP3A4

## Class
* Cardiovascular agent
* DG01575  Calcium channel blocker
* DG01496  Calcium channel L type blocker
* DG03231  Antihypertensive
* DG01928  Dihydropyridine calcium channel blocker
* Metabolizing enzyme substrate
* DG01633  CYP3A/CYP3A4 substrate
* DG02913  CYP3A4 substrate

The drug described above: Nimodipine (USP/INN)
KEGG drug D00438
Also called: Nimotop (TN); Nymalize (TN)

## Classification
* Anatomical Therapeutic Chemical (ATC) classification > C CARDIOVASCULAR SYSTEM > C08 CALCIUM CHANNEL BLOCKERS > C08C SELECTIVE CALCIUM CHANNEL BLOCKERS WITH MAINLY VASCULAR EFFECTS > C08CA Dihydropyridine derivatives > C08CA06 Nimodipine
* USP drug classification > Cardiovascular Agents > Calcium Channel Blocking Agents, Dihydropyridines > Nimodipine
* Drug groups > Cardiovascular agent > DG01575  Calcium channel blocker > DG01496  Calcium channel L type blocker
* Drug groups > Cardiovascular agent > DG03231  Antihypertensive > DG01928  Dihydropyridine calcium channel blocker
* Drug groups > Metabolizing enzyme substrate > DG01633  CYP3A/CYP3A4 substrate > DG02913  CYP3A4 substrate
* Drug classes > Cardiovascular agent > DG01928  Dihydropyridine calcium channel blocker
* Drug classes > Cardiovascular agent > DG03231  Antihypertensive
* Target-based classification of drugs > Ion channels > Voltage-gated ion channels > Calcium channels > CACNA1-L
* Drug metabolizing enzymes and transporters [br08309.html] > Drug metabolizing enzymes

## Comment
* Dihydropyridine derivative
* Same as: C07267
* ATC code: C08CA06
* Product: D00438<US>

## Cross-references
* CAS: 66085-59-4
* PubChem: 7847504
* LigandBox: D00438
* NIKKAJI: J19.052G
